Pathway figure: Interleukin-6 classical and trans-signaling
Paper: Role of Interleukin-6 in Vascular Health and Disease. Paulina Villar-Fincheira, et al. Front Mol Biosci. 2021;8:641734. PMC8004548, F1
Possible Homo sapiens genes, matched automatically to the figure's text: ADAM10, ADAM17, SOCS2, SOCS1
Possible Mus musculus genes, matched automatically to the figure's text: Adam10, Adam17, Socs2, Socs1

Caption: Interleukin-6 classical and trans-signaling. In the classical signaling, interleukin-6 (IL-6) binds to a membrane bound-IL-6 receptor (IL-6R) triggering the attachment and dimerization of glycoprotein 130 (gp130), followed by the activation of the non-receptor tyrosine kinase JAK that phosphorylates the STAT transcription factors. The activation of non-canonical signaling pathways, such as SHP-2/ERK, was also described. In the trans-signaling, soluble IL-6R (sIL-6R) was produced by shedding of the membrane bound IL-6R by ADAM10 or ADAM17. In human, but not in mice, sIL-6R was also produced by alternative splicing. IL-6 interacts with sIL-6R and the IL-6/sIL-6R complex binds a membrane bound gp130, activating the same signaling pathway described for classical signaling. Soluble gp130 (sgp130) was produced mainly by alternative splicing and also by shedding of the membrane bound gp130 by ADAM17 and A disintegrin. sgp130 binds the IL-6/sIL-6R complex and selectively inhibits the trans-signaling without affecting the classical signaling. Negative feedback involves the Stat-dependent expression of SOCS1/2 that inhibit JAK activity. Membrane bound IL-6 was described in hepatocytes and immune cells. Membrane bound gp130 is ubiquitous expressed in all cells.
